A drug

Properties:
- Type: Peptide
- Sequence: APPRLICDSR VLERYLLEAK EAENITTGCA EHCSLNENIT VPDTKVNFYA WKRMEVGQQA VEVWQGLALL SEAVLRGQAL LVNSSQPWEP LQLHVDKAVS GLRSLTTLLR ALGAQKEAIS PPDAASAAPL RTITADTFRK LFRVYSNFLR GKLKLYTGEA CRTGD (Disulfide bridge: 7-161, 29-33)

Efficacy:
- Anti-anemic, Antineoplastic

Targets:
- EPOR

Pathways of the targets:
- Cytokine-cytokine receptor interaction (hsa04060)
- JAK-STAT signaling pathway (hsa04630)
- Hematopoietic cell lineage (hsa04640)

Name of this drug: Epoetin theta (INN)
KEGG drug D10846
Also called: Biopoin (TN); Eporatio (TN)

Classification:
- Anatomical Therapeutic Chemical (ATC) classification > B BLOOD AND BLOOD FORMING ORGANS > B03 ANTIANEMIC PREPARATIONS > B03X OTHER ANTIANEMIC PREPARATIONS > B03XA Other antianemic preparations > B03XA01 Erythropoietin
- Target-based classification of drugs > Cytokines and receptors > Cytokine receptors > CSF and other factor receptors > EPOR
- New drug approvals in Europe [br08329.html] > European public assessment reports (EPAR) authorised medicine

Comment:
- ATC code: B03XA01
- Chemical structure group: DG00177
- Product (DG00177): D03231<JP/US> D03232<JP>

Cross-references:
- CAS: 762263-14-9
- PubChem: 319902646
